Possible Homo sapiens genes, matched automatically to the figure's text: FPR2, FPR1, APP

Caption: Signaling via the ALX/FPR2 receptor. The ALX/FPR2 receptor is the most extensively studied of the SPM receptors and is known to bind lipid and protein ligands. Lipid agonists include lipoxins and resolvins, whereas peptide ligands include serum amyloid A (SAA), annexin A1 (ANXA1), and ANXA1-derived peptide Ac2-26. SAA and LXA4 each serves as an agonist for the ALX/FPR2 receptor, but each can antagonize the signaling of the other through allosteric inhibition, promoting opposite intracellular effects, as shown above. Binding of monomers, homodimers, and heterodimers evokes different downstream signaling cascades (). Red lines represent inhibition, and black arrows represent activation of a pathway. Signaling schematic was adapted from Filep et al. ().
Paper: Specialized Proresolving Mediators in Innate and Adaptive Immune Responses in Airway Diseases. Nandini Krishnamoorthy, et al. Physiol Rev. 2018 Jul 1;98(3):1335-1370. PMC6168922, F5
Pathway figure: Signaling via the ALX/FPR2 receptor
